Organism: Daucus carota (Wild carrot)

Sub-pathway: 2-dehydro-3-deoxy-D-gluconate from pectin
Step 1 of 5: Pectinesterase, UniProt P83218, EC 3.1.1.11
  [(1->4)-alpha-D-galacturonosyl methyl ester](n) + n H2O = [(1->4)-alpha-D-galacturonosyl](n) + n methanol + n H(+) [RHEA:22380]
  Location: Secreted, cell wall

Pathway: pectin degradation (glycan metabolism) in Daucus carota (Wild carrot).
